Curated chemical-gene interactions, Comparative Toxicogenomics Database
Organism: Rattus norvegicus

Interactions in context:
- the compound binds to and results in increased activity of HRH1 protein (PMID 16143415)

Compound: Betahistine (MeSH D001621)
